# Cryptogenic Chronic Hepatitis
Organism: Homo sapiens
Source: DisGeNet, disease

Members (22):
- ACTA2, ATOX1, ATP7A, CASP3, CAT, CCS, COMMD1, COX17, CP, GNMT, GPX1, HGF, IFNA2, KRT19, KRT7, MET, MKI67, MT1A, SMAD2, SOD1, STAT3, TGFB1